propionylthiocholine
Homo sapiens, Comparative Toxicogenomics Database, MeSH C009063

Interactions in context:
- BCHE protein mutant form results in decreased metabolism of propionylthiocholine (PMID 10421449)
- BCHE protein results in increased metabolism of propionylthiocholine (PMID 10421449)
